FimS (fimS, PA5262); also called fimS

Organism: Pseudomonas aeruginosa PAO1
Location: Cytoplasmic
General function: phosphorelay signal transduction system, positive regulation of cell motility
Specific function: phosphorelay sensor kinase activity